EC 3.1.4.12: sphingomyelin phosphodiesterase (BRENDA) (part 6 of 12)
Cloning in Homo sapiens: expressed in Mus musculus B16-F10 melanoma cells [Smith 2008b]; expression of V5-tagged unprocessed aSMase in MCF-7 and HEK-293 cells [Jenkins 2011]; gene SMPD1, quantitative real-time PCR expression analysis, recombinant His-tagged enzyme expression in CHO cells and secretion to the culture medium [Traini 2014]; gene SMPD1, genotyping, expression of wild-type and mutant enzymes in COS-7 cells [Toth 2012]; gene SMPD1, splicing form ASM-5, genetic organisation of splicing variants, overview. Alternative splicing of the enzyme of functional significance for the cellular stress response, possibly representing a mechanism for maintaining constant levels of cellular ASM enzyme activity. Expression of FLAG-tagged ASM-5 in HeLa cells [Rhein 2012]; gene SMPD1, splicing form ASM-6, genetic organisation of splicing variants, overview. Alternative splicing of the enzyme of functional significance for the cellular stress response, possibly representing a mechanism for maintaining constant levels of cellular ASM enzyme activity. Expression of FLAG-tagged ASM-6 in HeLa cells [Rhein 2012]; gene SMPD1, splicing form ASM-7, genetic organisation of splicing variants, overview. Alternative splicing of the enzyme of functional significance for the cellular stress response, possibly representing a mechanism for maintaining constant levels of cellular ASM enzyme activity. Expression of FLAG-tagged ASM-7 in HeLa cells [Rhein 2012]; splicing forms ASM-1 to ASM-4, genetic organisation of splicing variants, overview. Alternative splicing of the enzyme of functional significance for the cellular stress response, possibly representing a mechanism for maintaining constant levels of cellular ASM enzyme activity. Expression of FLAG-tagged ASM-1 in HeLa cells [Rhein 2012]; expressed in Sf9 insect cells [Lim 2016, Gorelik 2017]
Purification in Homo sapiens: 21fold [Zou 1989]; 22990fold [Quintern 1987]; 1430fold, urinary enzyme [Christmanou 1985]; partial [Schram 1984]; 134fold [Weitz 1983]; 10000-140000fold [Jones 1981]; two procedures, with and without added detergents [Yamanaka 1981]; 1700fold [Callahan 1978]; 10000fold [Pentchev 1977]; enzyme A 800fold pure, enzyme B 2500fold pure [Yamaguchi 1977]; 4475fold [Okazaki 1994]; 110000fold [Lansmann 1996]; 370fold [Bartelsen 1998]; 30fold [He 1999]; recombinant and native haSMase [Lansmann 2003]; affinity purification of recombinant hnSMase [Tomiuk 2000]; recombinant haSMase, ammonium sulfate, Con A-Sepharose, Octyl-Sepharose, Matrex Gel Red A, DEAE-650 [Lansmann 2000]; recombinant wild-type and mutant alk-Smase from COS-7 cells [Wu 2006]; SE column chromatography, the enzyme is not retained in DEAE-Sepharose column equilibrated with 20 mM Tris-HCl buffer containing 0.075 M NaCl [Andersson 2008]; recombinant His-tagged enzyme from CHO cell culture medium by nickel affinity chromatography [Traini 2014]; Ni-NTA column chromatography and Superdex 200 gel filtration [Lim 2016]; Ni-NTA resin column chromatography and Superdex 200 gel filtration [Gorelik 2017]; ammonium sulfate precipitation, HiTrap phenyl column chromatography, Q-Sepharose column chromatography, and Superdex 200 gel filtration [Xiong 2016]
Application in Homo sapiens: diagnostics (the fecal sphingomyelinase activity reflects the human intestinal mucosa enzyme level and represents a new marker for human colorectal adenocarcinoma, mainly taking into account its early appearance in intestinal neoplasms) [Di Marzio 2005]; medicine (intrarectal instillation of recombinant human Alk-SMase once daily for 1 week significantly reduces the inflammation score and protects the colonic epithelium from inflammatory destruction in a rat colitis model) [Andersson 2008]; medicine (Niemann-Pick A disease is a lysosomal storage disorder caused by a deficiency in acid sphingomyelinase activity, repeated intracerebroventricular infusions of recombinant human acid sphingomyelinase reduce the aberrant lysosomal accumulation of cholesterol and are effective at improving the disease phenotype in the acid sphingomyelinase-knockout mouse as indicated by a partial alleviation of the motor abnormalities) [Dodge 2009]; medicine (ASM plays a complex and varied role in brain development, as well as in the pathogenesis of several common neurological diseases, ASM is particularly intriguing as an antioncogenic drug, ASM is associated with the type A Niemann-Pick disease, atherosclerosis, Wilson disease, hepatic autoimmune disease, alcohol-induced liver disease, cerebral ischemia, emphysema, cystic fibrosis, and cancer) [Smith 2008a]; medicine (systemic administration of recombinant acid sphingomyelinase (rhASM) into ASM deficient mice by intranasal instillation results in hydrolysis of the abnormal storage of sphingomyelin in lysosomes of the liver, spleen and lung, pulmonary administration of rhASM may represent an alternative route of delivery to address the visceral pathology associated with ASM deficiency) [Ziegler 2009]; medicine (recombinant human ASM has little or no effect on the growth of tumor cells at pH 7.4 even in combination with irradiation, however when the culture media is acidified to pH 6.5 to mimic the acidic microenvironment of solid tumors, ASM-mediated cell death is markedly enhanced when combined with irradiation) [Smith 2008b]; drug development (acid sphingomyelinase activity and sphingomyelin presence are necessary for efficient infection of cells by ebolavirus,the enzym eis a target for drug development) [Miller 2012]; medicine (acid sphingomyelinase activity and sphingomyelin presence are necessary for efficient infection of cells by ebolavirus, inhibition of the enzyme might be a threpeutic way) [Miller 2012]
Application in Homo sapiens: diagnostics (the extracellular enzyme from cerebrospinal fluid might hava a value as a potential biomarker for disease type, severity, progress or therapeutic success) [Muehle 2013]
Names used in Homo sapiens: neutral sphingomyelinase [Tepper 2001, Miura 2004, Zhou 2004, Clarke 2006a, Clarke 2006b, Clarke 2007, Walton 2006, Adamy 2007, Kim 2008, Clarke 2008, Cheng 2009, Perrotta 2010, Collenburg 2017]; nSMase1 [Tepper 2001, Miura 2004, Clarke 2006a]; acid sphingomyelinase [Lansmann 2003, Qiu 2003, Lansmann 2000, Koelzer 2004a, Koelzer 2004b, Kashkar 2005, Zhou 2004, Grammatikos 2007, Lee 2007, Ion 2006, Zeidan 2007, Walton 2006, Kornhuber 2008, Cheng 2007b, Dodge 2009, Smith 2008a, Ziegler 2009, Smith 2008b, Zhang 2009b, Cheng 2009, Arenz 2010, Jenkins 2011, Perrotta 2010, Traini 2014, Miller 2012]; acid sphingomyelinase [Rhein 2012, Bai 2015, Klutzny 2017, Xiong 2016]; haSMase [Lansmann 2003, Lansmann 2000, Mari 2004]; nSMase2 [Miura 2004, Marchesini 2004, Hofmann 2000, Clarke 2006a, Clarke 2006b, Castillo 2007a, Clarke 2007, Clarke 2008, Clarke 2011, He 2014]; hnSMase [Tomiuk 2000]; magnesium-dependent neutral sphingomyelinase [Tomiuk 2000]; rhASM [Qiu 2003]; alk-SMase [Duan 2003, Wu 2005, Wu 2006, Duan 2006a, Wu 2004, Cheng 2007a, Duan 2007b, Duan 2006b, Cheng 2009, Gorelik 2017]; alkaline sphingomyelinase [Duan 2003, Wu 2005, Wu 2006, Cheng 2007a, Duan 2006b, Andersson 2008, Gorelik 2017]; neutral sphingomyelinase 2 [Marchesini 2004, Hofmann 2000, De Palma 2006, Castillo 2007a, Tani 2007, He 2014]; neutral sphingomylinase 2 [Hofmann 2000]; intestinal alkaline sphingomyelinase [Wu 2006]; alk-SMase is a member of the NPP, i.e. nucleotide diphosphatase/phosphodiesterase, family [Wu 2006]; A-SMase [Koelzer 2004a, Koelzer 2004b, Cheng 2009, Perrotta 2010]; aSMase [Kashkar 2005, Testai 2004a, Castillo 2007a, Castillo 2007b, Zeidan 2007, Coll 2007, Smith 2008b, Arenz 2010, Jenkins 2011, Kumagai 2012, Traini 2014, Miller 2012, Klutzny 2017]; neutral sphingomyelinase-3 [Krut 2006, Corcoran 2008]; nSMase3 [Krut 2006, Corcoran 2008]; SMPD4 [Krut 2006]; acid spingomyelinase [Takahashi 2005]; neutral sphingomyelinase-1 [Martin 2007]; nSMase-1 [Martin 2007]; N-SMase2 [De Palma 2006]; N-SMase [Clarke 2006a, Clarke 2006b, Clarke 2007, Clarke 2008, Cheng 2009, Perrotta 2010]; smdp3 [Clarke 2006a]; smpd2 [Clarke 2006a]; ASM [Lee 2007, Kornhuber 2008, Dodge 2009, Smith 2008a, Ziegler 2009, Rhein 2012, Muehle 2013, Bai 2015, Xiong 2016]; SMPD-1 [Lee 2007]; sphingomyelin phosphodiesterase 1 [Lee 2007, Toth 2012]; SMPD1 [Dastani 2007, Xiong 2016]; sphingomyelin phosphodiesterase-1 [Dastani 2007]; NPP7 [Cheng 2007a, Gorelik 2017]; acidic SMase [Doehner 2007, Coll 2007]
Names used in Homo sapiens: S-SMase [Doehner 2007]; secretory sphingomyelinase [Doehner 2007]; acid SMase [Duan 2007b, Cheng 2007b, Zhang 2009b, Cheng 2009, Perrotta 2010]; neutral SMase [Duan 2007b, Cheng 2007b, Perrotta 2010]; SMase [Duan 2007b, Bock 2007, Jafurulla 2008, Collenburg 2017]; acidic sphingomyelinase [Castillo 2007a, Castillo 2007b, Kumagai 2012]; nSMase [Tani 2007, Kim 2008]; hSMase [Coll 2007]; alkaline SMase [Cheng 2007b, Cheng 2009]; sphingomyelinase [Bock 2007, Jafurulla 2008, Muehle 2013]; Smpd3 [Kim 2008]; alk-SMase (key enzyme in the intestinal tract for digestion of dietary sphingomyelin) [Andersson 2008]; SKNY [Corcoran 2008]; neutral sphingomyelinase-2 [Clarke 2008, Clarke 2011]; SMPDL3A [Lim 2016]; sphingomyelin phosphodiesterase like 3a [Lim 2016]; NSM [Collenburg 2017]; ENPP7 [Gorelik 2017]

References:
[Zou 1989] Zou, L.; Kojima, N.; Kito, M.; Yagi, K. Purification to homogeneity of human placental acid sphingomyelinase (1989), Biotechnol. Appl. Biochem., 11, 217-225.
[Quintern 1987] Quintern, L.E.; Weitz, G.; Nehrkorn, H.; Tager, J.M.; Schram, A.W.; Sandhoff, K. Acid sphingomyelinase from human urine: purification and characterization (1987), Biochim. Biophys. Acta, 922, 323-336.
[Christmanou 1985] Christmanou, H.; Kleinschmidt, T. Isolation of two forms of an activator protein for the enzymic sphingomyelin degradation from human Gaucher spleen (1985), Biol. Chem. Hoppe-Seyler, 366, 245-256.
[Schram 1984] Schram, A.W.; Weitz, G.; Driessen, M.; Brouwer-Kelder, E.M.; Sandhoff, K.; Barranger, J.A.; Tager, J.M. Immunological properties of urinary sphingomyelinase (1984), Biochem. Soc. Trans., 12, 1027-1028.
[Weitz 1983] Weitz, G.; Lindl, T.; Hinrichs, U.; Sandhoff, K. Release of sphingomyelin phosphodiesterase (acid sphingomyelinase) by ammonium chloride from CL 1D mouse L-cells and human fibroblasts. Partial purification and characterization of the exported enzymes (1983), Hoppe-Seyler's Z. Physiol. Chem., 364, 863-871.
[Jones 1981] Jones, C.S.; Shankaran, P.; Callahan, J.W. Purification of sphingomyelinase to apparent homogeneity by using hydrophobic chromatography (1981), Biochem. J., 195, 373-382.
[Yamanaka 1981] Yamanaka, T.; Hanada, E.; Suzuki, K. Acid sphingomyelinase of human brain. Improved purification procedures and characterization (1981), J. Biol. Chem., 256, 3884-3889.
[Callahan 1978] Callahan, J.W.; Shankaran, P.; Khalil, M.; Gerrie, J. Sphingomyelinases in human tissues. IV. Purification of sphingomyelinase from human placenta and effect of Triton X-100 (1978), Can. J. Biochem., 56, 885-891.
[Pentchev 1977] Pentchev, P.G.; Brady, R.O.; Gal, A.E.; Hibbert, S.R. The isolation and characterization of sphingomyelinase from human placental tissue (1977), Biochim. Biophys. Acta, 488, 312-321.
[Yamaguchi 1977] Yamaguchi, S.; Suzuki, K. Purification and characterization of sphingomyelinase from human brain (1977), J. Biol. Chem., 252, 3805-3813.
[Okazaki 1994] Okazaki, T.; Bielawska, A.; Domae, N.; Bell, R.M.; Hannun, Y.A. Characteristics and partial purification of a novel cytosolic, magnesium-independent, neutral sphingomyelinase activated in the early signal transduction of 1alpha,25-dihydroxyvitamin D3-induced HL-60 cell differentiation (1994), J. Biol. Chem., 269, 4070-4077.
[Lansmann 1996] Lansmann, S.; Ferlinz, K.; Hurwitz, R.; Bartelsen, O.; Glombitza, G.; Sandhoff, K. Purification of acid sphingomyelinase from human placenta: Characterization and N-terminal sequence (1996), FEBS Lett., 399, 227-231.
[Bartelsen 1998] Bartelsen, O.; Lansmann, S.; Nettersheim, M.; Le mM, T.; Ferlinz, K.; Sandhoff, K. Expression of recombinant human acid sphingomyelinase in insect Sf21 cells: purification, processing and enzymatic characterization (1998), J. Biotechnol., 63, 29-40.
[He 1999] He, X.; Miranda, S.R.P.; Xiong, X.; Dagan, A.; Gatt, S.; Schuchman, E.H. Characterization of human acid sphingomyelinase purified from the media of overexpressing chinese hamster ovary cells (1999), Biochim. Biophys. Acta, 1432, 251-264.
[Tepper 2001] Tepper, A.D.; Ruurs, P.; Borst, J.; van Blitterswijk, W.J. Effect of overexpression of a neutral sphingomyelinase on CD95-induced ceramide production and apoptosis (2001), Biochem. Biophys. Res. Commun., 280, 634-639.
[Lansmann 2003] Lansmann, S.; Schuette, C.G.; Bartelsen, O.; Hoernschemeyer, J.; Linke, T.; Weisgerber, J.; Sandhoff, K. Human acid sphingomyelinase: Assignment of the disulfide bond pattern (2003), Eur. J. Biochem., 270, 1076-1088.
[Miura 2004] Miura, Y.; Gotoh, E.; Nara, F.; Nishijima, M.; Hanada, K. Hydrolysis of sphingosylphosphocholine by neutral sphingomyelinases (2004), FEBS Lett., 557, 288-292.
[Tomiuk 2000] Tomiuk, S.; Zumbansen, M.; Stoffel, W. Characterization and subcellular localization of murine and human magnesium-dependent neutral sphingomyelinase (2000), J. Biol. Chem., 275, 5710-5717.
[Qiu 2003] Qiu, H.; Edmunds, T.; Baker-Malcolm, J.; Karey, K.P.; Estes, S.; Schwarz, C.; Hughes, H.; Van Patten, S.M. Activation of human acid sphingomyelinase through modification or deletion of C-terminal cysteine (2003), J. Biol. Chem., 278, 32744-32752.
[Duan 2003] Duan, R.D.; Bergman, T.; Xu, N.; Wu, J.; Cheng, Y.; Duan, J.; Nelander, S.; Palmberg, C.; Nilsson, A. Identification of human intestinal alkaline sphingomyelinase as a novel ecto-enzyme related to the nucleotide phosphodiesterase family (2003), J. Biol. Chem., 278, 38528-38536.
[Marchesini 2004] Marchesini, N.; Osta, W.; Bielawski, J.; Luberto, C.; Obeid, L.M.; Hannun, Y.A. Role for mammalian neutral sphingomyelinase 2 in confluence-induced growth arrest of MCF7 cells (2004), J. Biol. Chem., 279, 25101-25111.
[Lansmann 2000] Lansmann, S.; Bartelsen, O.; Sandhoff, K. Purification and characterization of recombinant human acid sphingomyelinase expressed in insect Sf21 cells (2000), Methods Enzymol., 311, 149-156.
[Hofmann 2000] Hofmann, K.; Tomiuk, S.; Wolff, G.; Stoffel, W. Cloning and characterization of the mammalian brain-specific, Mg2+-dependent neutral sphingomyelinase (2000), Proc. Natl. Acad. Sci. USA, 97, 5895-5900.
[Wu 2005] Wu, J.; Hansen, G.H.; Nilsson, A.; Duan, R.D. Functional studies of human intestinal alkaline sphingomyelinase by deglycosylation and mutagenesis (2005), Biochem. J., 386, 153-160.
[Wu 2006] Wu, J.; Nilsson, A.; Jonsson, B.A.; Stenstad, H.; Agace, W.; Cheng, Y.; Duan, R.D. Intestinal alkaline sphingomyelinase hydrolyses and inactivates platelet-activating factor by a phospholipase C activity (2006), Biochem. J., 394, 299-308.
[Duan 2006a] Duan, R.D. Alkaline sphingomyelinase: An old enzyme with novel implications (2006), Biochim. Biophys. Acta, 1761, 281-291.
[Koelzer 2004a] Koelzer, M.; Ferlinz, K.; Bartelsen, O.; Hoops, S.L.; Lang, F.; Sandhoff, K. Functional characterization of the postulated intramolecular sphingolipid activator protein domain of human acid sphingomyelinase (2004), Biol. Chem., 385, 1193-1195.
[Di Marzio 2005] Di Marzio, L.; Di Leo, A.; Cinque, B.; Fanini, D.; Agnifili, A.; Berloco, P.; Linsalata, M.; Lorusso, D.; Barone, M.; De Simone, C.; Cifone, M.G. Detection of alkaline sphingomyelinase activity in human stool: Proposed role as a new diagnostic and prognostic marker of colorectal cancer (2005), Cancer Epidemiol. Biomarkers Prev., 14, 856-862.
[Wu 2004] Wu, J.; Cheng, Y.; Nilsson, A.; Duan, R.D. Identification of one exon deletion of intestinal alkaline sphingomyelinase in colon cancer HT-29 cells and a differentiation-related expression of the wild-type enzyme in Caco-2 cells (2004), Carcinogenesis, 25, 1327-1333.
[Koelzer 2004b] Koelzer, M.; Werth, N.; Sandhoff, K. Interactions of acid sphingomyelinase and lipid bilayers in the presence of the tricyclic antidepressant desipramine (2004), FEBS Lett., 559, 96-98.
[Kashkar 2005] Kashkar, H.; Wiegmann, K.; Yazdanpanah, B.; Haubert, D.; Kroenke, M. Acid sphingomyelinase is indispensable for UV light-induced Bax conformational change at the mitochondrial membrane (2005), J. Biol. Chem., 280, 20804-20813.
[Krut 2006] Krut, O.; Wiegmann, K.; Kashkar, H.; Yazdanpanah, B.; Kronke, M. Novel tumor necrosis factor-responsive mammalian neutral sphingomyelinase-3 is a C-tail-anchored protein (2006), J. Biol. Chem., 281, 13784-13793.
[Mari 2004] Mari, M.; Colell, A.; Morales, A.; Paneda, C.; Varela-Nieto, I.; Garcia-Ruiz, C.; Fernandez-Checa, J.C. Acidic sphingomyelinase downregulates the liver-specific methionine adenosyltransferase 1A, contributing to tumor necrosis factor-induced lethal hepatitis (2004), J. Clin. Invest., 113, 895-904.
[Testai 2004a] Testai, F.D.; Landek, M.A.; Goswami, R.; Ahmed, M.; Dawson, G. Acid sphingomyelinase and inhibition by phosphate ion: role of inhibition by phosphatidyl-myo-inositol 3,4,5-triphosphate in oligodendrocyte cell signaling (2004), J. Neurochem., 89, 636-644.
[Zhou 2004] Zhou, Q.; Band, M.R.; Hernandez, A.; Liu, Z.L.; Kummerow, F.A. 27-Hydroxycholesterol inhibits neutral sphingomyelinase in cultured human endothelial cells (2004), Life Sci., 75, 1567-1577.
[Takahashi 2005] Takahashi, I.; Takahashi, T.; Mikami, T.; Komatsu, M.; Ohura, T.; Schuchman, E.H.; Takada, G. Acid sphingomyelinase: Relation of 93Lysine residue on the ratio of intracellular to secreted enzyme activity (2005), Tohoku J. Exp. Med., 206, 333-340.
[Grammatikos 2007] Grammatikos, G.; Teichgraeber, V.; Carpinteiro, A.; Trarbach, T.; Weller, M.; Hengge, U.R.; Gulbins, E. Overexpression of acid sphingomyelinase sensitizes glioma cells to chemotherapy (2007), Antioxid. Redox Signal., 9, 1449-1456.
[Martin 2007] Martin, S.F.; Sawai, H.; Villalba, J.M.; Hannun, Y.A. Redox regulation of neutral sphingomyelinase-1 activity in HEK293 cells through a GSH-dependent mechanism (2007), Arch. Biochem. Biophys., 459, 295-300.
[De Palma 2006] De Palma, C.; Meacci, E.; Perrotta, C.; Bruni, P.; Clementi, E. Endothelial nitric oxide synthase activation by tumor necrosis factor alpha through neutral sphingomyelinase 2, sphingosine kinase 1, and sphingosine 1 phosphate receptors (2006), Arterioscler. Thromb. Vasc. Biol., 26, 99-105.
[Clarke 2006a] Clarke, C.J.; Snook, C.F.; Tani, M.; Matmati, N.; Marchesini, N.; Hannun, Y.A. The extended family of neutral sphingomyelinases (2006), Biochemistry, 45, 11247-11256.
[Lee 2007] Lee, C.Y.; Tamura, T.; Rabah, N.; Lee, D.Y.; Ruel, I.; Hafiane, A.; Iatan, I.; Nyholt, D.; Laporte, F.; Lazure, C.; Wada, I.; Krimbou, L.; Genest, J. Carboxyl-terminal disulfide bond of acid sphingomyelinase is critical for its secretion and enzymatic function (2007), Biochemistry, 46, 14969-14978.
[Clarke 2006b] Clarke, C.J.; Hannun, Y.A. Neutral sphingomyelinases and nSMase2: bridging the gaps (2006), Biochim. Biophys. Acta, 1758, 1893-1901.
[Dastani 2007] Dastani, Z.; Ruel, I.L.; Engert, J.C.; Genest, J.; Marcil, M. Sphingomyelin phosphodiesterase-1 (SMPD1) coding variants do not contribute to low levels of high-density lipoprotein cholesterol (2007), BMC Med. genet., 8, 79.
[Cheng 2007a] Cheng, Y.; Wu, J.; Hertervig, E.; Lindgren, S.; Duan, D.; Nilsson, A.; Duan, R.D. Identification of aberrant forms of alkaline sphingomyelinase (NPP7) associated with human liver tumorigenesis (2007), Br. J. Cancer, 97, 1441-1448.
[Ion 2006] Ion, G.; Fajka-Boja, R.; Kovacs, F.; Szebeni, G.; Gombos, I.; Czibula, A.; Matko, J.; Monostori, E. Acid sphingomyelinase mediated release of ceramide is essential to trigger the mitochondrial pathway of apoptosis by galectin-1 (2006), Cell. Signal., 18, 1887-1896.
[Doehner 2007] Doehner, W.; Bunck, A.C.; Rauchhaus, M.; von Haehling, S.; Brunkhorst, F.M.; Cicoira, M.; Tschope, C.; Ponikowski, P.; Claus, R.A.; Anker, S.D. Secretory sphingomyelinase is upregulated in chronic heart failure: a second messenger system of immune activation relates to body composition, muscular functional capacity, and peripheral blood flow (2007), Eur. Heart J., 28, 821-828.
[Duan 2007b] Duan, R. Sphingomyelinase and ceramidase in the intestinal tract (2007), Eur. J. Lipid Sci. Technol., 109, 987-993.
[Castillo 2007a] Castillo, S.S.; Levy, M.; Thaikoottathil, J.V.; Goldkorn, T. Reactive nitrogen and oxygen species activate different sphingomyelinases to induce apoptosis in airway epithelial cells (2007), Exp. Cell Res., 313, 2680-2686.
[Castillo 2007b] Castillo, S.S.; Levy, M.; Wang, C.; Thaikoottathil, J.V.; Khan, E.; Goldkorn, T. Nitric oxide-enhanced caspase-3 and acidic sphingomyelinase interaction: a novel mechanism by which airway epithelial cells escape ceramide-induced apoptosis (2007), Exp. Cell Res., 313, 816-823.
[Tani 2007] Tani, M.; Hannun, Y.A. Neutral sphingomyelinase 2 is palmitoylated on multiple cysteine residues. Role of palmitoylation in subcellular localization (2007), J. Biol. Chem., 282, 10047-10056.
[Zeidan 2007] Zeidan, Y.H.; Hannun, Y.A. Activation of acid sphingomyelinase by protein kinase Cdelta-mediated phosphorylation (2007), J. Biol. Chem., 282, 11549-11561.
[Clarke 2007] Clarke, C.J.; Truong, T.G.; Hannun, Y.A. Role for neutral sphingomyelinase-2 in tumor necrosis factor alpha-stimulated expression of vascular cell adhesion molecule-1 (VCAM) and intercellular adhesion molecule-1 (ICAM) in lung epithelial cells: p38 MAPK is an upstream regulator of nSMase2 (2007), J. Biol. Chem., 282, 1384-1396.
[Walton 2006] Walton, K.A.; Gugiu, B.G.; Thomas, M.; Basseri, R.J.; Eliav, D.R.; Salomon, R.G.; Berliner, J.A. A role for neutral sphingomyelinase activation in the inhibition of LPS action by phospholipid oxidation products (2006), J. Lipid Res., 47, 1967-1974.
[Coll 2007] Coll, O.; Morales, A.; Fernandez-Checa, J.C.; Garcia-Ruiz, C. Neutral sphingomyelinase-induced ceramide triggers germinal vesicle breakdown and oxidant-dependent apoptosis in Xenopus laevis oocytes (2007), J. Lipid Res., 48, 1924-1935.
[Kornhuber 2008] Kornhuber, J.; Tripal, P.; Reichel, M.; Terfloth, L.; Bleich, S.; Wiltfang, J.; Gulbins, E. Identification of new functional inhibitors of acid sphingomyelinase using a structure-property-activity relation model (2008), J. Med. Chem., 51, 219-237.
[Adamy 2007] Adamy, C.; Mulder, P.; Khouzami, L.; Andrieu-abadie, N.; Defer, N.; Candiani, G.; Pavoine, C.; Caramelle, P.; Souktani, R.; Le Corvoisier, P.; Perier, M.; Kirsch, M.; Damy, T.; Berdeaux, A.; Levade, T.; Thuillez, C.; Hittinger, L.; Pecker, F. Neutral sphingomyelinase inhibition participates to the benefits of N-acetylcysteine treatment in post-myocardial infarction failing heart rats (2007), J. Mol. Cell. Cardiol., 43, 344-353.
[Duan 2006b] Duan, R.; Cheng, Y.; Joensson, B.A.; Ohlsson, L.; Herbst, A.; Hellstroem-Westas, L.; Nilsson, A. Human meconium contains significant amounts of alkaline sphingomyelinase, neutral ceramidase, and sphingolipid metabolites (2006), Pediatr. Res., 61, 61-66.
[Cheng 2007b] Cheng, Y.; Kozubek, A.; Ohlsson, L.; Sternby, B.; Duan, R.D. Curcumin decreases acid sphingomyelinase activity in colon cancer Caco-2 cells (2007), Planta Med., 73, 725-730.
[Bock 2007] Bock, J.; Liebisch, G.; Schweimer, J.; Schmitz, G.; Rogler, G. Exogenous sphingomyelinase causes impaired intestinal epithelial barrier function (2007), World J. Gastroenterol., 13, 5217-5225.
[Jafurulla 2008] Jafurulla, M.; Pucadyil, T.J.; Chattopadhyay, A. Effect of sphingomyelinase treatment on ligand binding activity of human serotonin1A receptors (2008), Biochim. Biophys. Acta, 1778, 2022-2025.
[Kim 2008] Kim, W.J.; Okimoto, R.A.; Purton, L.E.; Goodwin, M.; Haserlat, S.M.; Dayyani, F.; Sweetser, D.A.; McClatchey, A.I.; Bernard, O.A.; Look, A.T.; Bell, D.W.; Scadden, D.T.; Haber, D.A. Mutations in the neutral sphingomyelinase gene SMPD3 implicate the ceramide pathway in human leukemias (2008), Blood, 111, 4716-4722.
[Andersson 2008] Andersson, D.; Kotarsky, K.; Wu, J.; Agace, W.; Duan, R.D. Expression of alkaline sphingomyelinase in yeast cells and anti-inflammatory effects of the expressed enzyme in a rat colitis model (2008), Digest. Dis. Sci., 54, 1440-1448.
[Dodge 2009] Dodge, J.C.; Clarke, J.; Treleaven, C.M.; Taksir, T.V.; Griffiths, D.A.; Yang, W.; Fidler, J.A.; Passini, M.A.; Karey, K.P.; Schuchman, E.H.; Cheng, S.H.; Shihabuddin, L.S. Intracerebroventricular infusion of acid sphingomyelinase corrects CNS manifestations in a mouse model of Niemann-Pick A disease (2009), Exp. Neurol., 215, 349-357.
[Smith 2008a] Smith, E.L.; Schuchman, E.H. The unexpected role of acid sphingomyelinase in cell death and the pathophysiology of common diseases (2008), FASEB J., 22, 3419-3431.
[Corcoran 2008] Corcoran, C.A.; He, Q.; Ponnusamy, S.; Ogretmen, B.; Huang, Y.; Sheikh, M.S. Neutral sphingomyelinase-3 is a DNA damage and nongenotoxic stress-regulated gene that is deregulated in human malignancies (2008), Mol. Cancer Res., 6, 795-807.
[Ziegler 2009] Ziegler, R.J.; Brown, C.; Barbon, C.M.; DAngona, A.M.; Schuchman, E.H.; Andrews, L.; Thurberg, B.L.; McPherson, J.M.; Karey, K.P.; Cheng, S.H. Pulmonary delivery of recombinant acid sphingomyelinase improves clearance of lysosomal sphingomyelin from the lungs of a murine model of Niemann-Pick disease (2009), Mol. Genet. Metab., 97, 35-42.
[Clarke 2008] Clarke, C.J.; Guthrie, J.M.; Hannun, Y.A. Regulation of neutral sphingomyelinase-2 (nSMase2) by tumor necrosis factor-alpha involves protein kinase C-delta in lung epithelial cells (2008), Mol. Pharmacol., 74, 1022-1032.
[Smith 2008b] Smith, E.L.; Schuchman, E.H. Acid sphingomyelinase overexpression enhances the antineoplastic effects of irradiation in vitro and in vivo (2008), Mol. Ther., 16, 1565-1571.
[Zhang 2009b] Zhang, Y.; Duan, R.D. Boswellic acid inhibits expression of acid sphingomyelinase in intestinal cells (2009), Lipids Health Dis., 8, 51.
[Cheng 2009] Cheng, Y.; Liu, F.; Wu, J.; Zhang, Y.; Nilsson, A.; Duan, R.D. Ezetimibe inhibits expression of acid sphingomyelinase in liver and intestine (2009), Lipids, 44, 897-906.
[Arenz 2010] Arenz, C. Small molecule inhibitors of acid sphingomyelinase (2010), Cell. Physiol. Biochem., 26, 1-8.
[Clarke 2011] Clarke, C.J.; Mediwala, K.; Jenkins, R.W.; Sutton, C.A.; Tholanikunnel, B.G.; Hannun, Y.A. Neutral sphingomyelinase-2 mediates growth arrest by retinoic acid through modulation of ribosomal S6 kinase (2011), J. Biol. Chem., 286, 21565-21576.
[Jenkins 2011] Jenkins, R.W.; Idkowiak-Baldys, J.; Simbari, F.; Canals, D.; Roddy, P.; Riner, C.D.; Clarke, C.J.; Hannun, Y.A. A novel mechanism of lysosomal acid sphingomyelinase maturation: requirement for carboxyl-terminal proteolytic processing (2011), J. Biol. Chem., 286, 3777-3788.
[Perrotta 2010] Perrotta, C.; Clementi, E. Biological roles of Acid and neutral sphingomyelinases and their regulation by nitric oxide (2010), Physiology, 25, 64-71.
[Kumagai 2012] Kumagai, T.; Ishino, T.; Nakagawa, Y. Acidic sphingomyelinase induced by electrophiles promotes proinflammatory cytokine production in human bladder carcinoma ECV-304 cells (2012), Arch. Biochem. Biophys., 519, 8-16.
[Traini 2014] Traini, M.; Quinn, C.M.; Sandoval, C.; Johansson, E.; Schroder, K.; Kockx, M.; Meikle, P.J.; Jessup, W.; Kritharides, L. Sphingomyelin phosphodiesterase-like 3A (SMPDL3A) is a novel nucleotide phosphodiesterase regulated by cholesterol in human macrophages (2014), J. Biol. Chem., 289, 32895-32913.
[Miller 2012] Miller, M.E.; Adhikary, S.; Kolokoltsov, A.A.; Davey, R.A. Ebolavirus requires acid sphingomyelinase activity and plasma membrane sphingomyelin for infection (2012), J. Virol., 86, 7473-7483.
[Toth 2012] Toth, B.; Erdoes, M.; Szekely, A.; Ritli, L.; Bagossi, P.; Suemegi, J.; Marodi, L. Molecular genetic characterization of novel sphingomyelin phosphodiesterase 1 mutations causing Niemann-Pick disease (2012), JIMD Rep., 3, 125-129.
[He 2014] He, Q.; Wang, G.; Wakade, S.; Dasgupta, S.; Dinkins, M.; Kong, J.N.; Spassieva, S.D.; Bieberich, E. Primary cilia in stem cells and neural progenitors are regulated by neutral sphingomyelinase 2 and ceramide (2014), Mol. Biol. Cell, 25, 1715-1729.
[Rhein 2012] Rhein, C.; Tripal, P.; Seebahn, A.; Konrad, A.; Kramer, M.; Nagel, C.; Kemper, J.; Bode, J.; Muehle, C.; Gulbins, E.; Reichel, M.; Becker, C.M.; Kornhuber, J. Functional implications of novel human acid sphingomyelinase splice variants (2012), PLoS ONE, 7, e35467.
[Muehle 2013] Muehle, C.; Huttner, H.B.; Walter, S.; Reichel, M.; Canneva, F.; Lewczuk, P.; Gulbins, E.; Kornhuber, J. Characterization of acid sphingomyelinase activity in human cerebrospinal fluid (2013), PLoS ONE, 8, e62912.
[Bai 2015] Bai, A.; Kokkotou, E.; Zheng, Y.; Robson, S.C. Role of acid sphingomyelinase bioactivity in human CD4+ T-cell activation and immune responses (2015), Cell Death Dis., 6, e1828 .
[Klutzny 2017] Klutzny, S.; Lesche, R.; Keck, M.; Kaulfuss, S.; Schlicker, A.; Christian, S.; Sperl, C.; Neuhaus, R.; Mowat, J.; Steckel, M.; Riefke, B.; Prechtl, S.; Parczyk, K.; Steigemann, P. Functional inhibition of acid sphingomyelinase by fluphenazine triggers hypoxia-specific tumor cell death (2017), Cell Death Dis., 8, e2709 .
[Lim 2016] Lim, S.M.; Yeung, K.; Tresaugues, L.; Ling, T.H.; Nordlund, P. The structure and catalytic mechanism of human sphingomyelin phosphodiesterase like 3a--an acid sphingomyelinase homologue with a novel nucleotide hydrolase activity (2016), FEBS J., 283, 1107-1123 .
[Collenburg 2017] Collenburg, L.; Beyersdorf, N.; Wiese, T.; Arenz, C.; Saied, E.M.; Becker-Flegler, K.A.; Schneider-Schaulies, S.; Avota, E. The activity of the neutral sphingomyelinase is important in T cell recruitment and directional migration (2017), Front. Immunol., 8, 1007 .
[Gorelik 2017] Gorelik, A.; Liu, F.; Illes, K.; Nagar, B. Crystal structure of the human alkaline sphingomyelinase provides insights into substrate recognition (2017), J. Biol. Chem., 292, 7087-7094 .
[Xiong 2016] Xiong, Z.J.; Huang, J.; Poda, G.; Pomes, R.; Prive, G.G. Structure of human acid sphingomyelinase reveals the role of the saposin domain in activating substrate hydrolysis (2016), J. Mol. Biol., 428, 3026-3042 .